Glycerophospholipid Metabolism in Thermotoga maritima MSB8
Subsystem of OptFlux repository model iTZ479, a genome-scale metabolic model of Thermotoga maritima MSB8. It holds 2 reactions and 1 gene.

reaction | equation | compartment | EC | gene rule | PMID
GPDDA1: Glycerophosphodiester phosphodiesterase (Glycerophosphocholine) | sn-Glycero-3-phosphocholine + H2O => Choline + Glycerol 3-phosphate + H+ | cytoplasm | 3.1.4.2, 3.1.4.46 | TM_1621 | -
GPDDA2: Glycerophosphodiester phosphodiesterase (Glycerophosphoethanolamine) | sn-Glycero-3-phosphoethanolamine + H2O => Ethanolamine + Glycerol 3-phosphate + H+ | cytoplasm | 3.1.4.2, 3.1.4.46 | TM_1621 | -